ArgR - Psychromonadaceae/Aeromonadales
Psychromonadaceae/Aeromonadales, RegPrecise 3

Biological process: Arginine degradation; Arginine biosynthesis
Effector: Arginine
Regulator family: ArgR
Regulator type: Transcription factor
Regulation mode: repressor (activator)
Genomes: Moritella sp. PE36 (12 genes); Psychromonas sp. CNPT3 (6 genes); Psychromonas ingrahamii 37 (14 genes); Aeromonas hydrophila subsp. hydrophila ATCC 7966 (17 genes); Aeromonas salmonicida subsp. salmonicida A449 (17 genes); Tolumonas auensis DSM 9187 (10 genes)
Most common sites: TCTGCATATTGATTCAAA, TTTGAAAACTTATTCAAT, TTTGCATTTGTATTTTCT, ATTGAATAAGTTTTCAAA, TTTGAATCAATATGCAGA, AGAAAATACAAATGCAAA

Regulated gene orthologs, most conserved first:
- argR (Arginine metabolism transcriptional regulator ArgR): 6 of 6 genomes (PE36_07657, PCNPT3_03561, Ping_0295, AHA_0654, ASA_0654, Tola_2550)
- argG (Argininosuccinate synthase (EC 6.3.4.5)): 6 of 6 genomes (PE36_14806, PCNPT3_02720, Ping_0231, AHA_0596, ASA_0581, Tola_1484)
- argH (Argininosuccinate lyase (EC 4.3.2.1) / N-acetylglutamate synthase (EC 2.3.1.1)): 6 of 6 genomes (PE36_14801, PCNPT3_02725, Ping_0232, AHA_0597, ASA_0582, Tola_0097)
- argA (N-acetylglutamate synthase (EC 2.3.1.1)): 5 of 6 genomes (PE36_01437, Ping_0872, AHA_2569, ASA_2577, Tola_2150)
- argE (Acetylornithine deacetylase (EC 3.5.1.16)): 5 of 6 genomes (PE36_14826, Ping_0227, AHA_0592, ASA_0577, Tola_0093)
- artI (Arginine ABC transporter, substrate-binding protein): 5 of 6 genomes (PE36_07647, PCNPT3_03566, Ping_0296, AHA_0656, ASA_0656)
- argC (N-acetyl-gamma-glutamyl-phosphate reductase (EC 1.2.1.38)): 5 of 6 genomes (PE36_14821, Ping_0228, AHA_0593, ASA_0578, Tola_0094)
- argB (Acetylglutamate kinase (EC 2.7.2.8)): 5 of 6 genomes (PE36_14816, Ping_0229, AHA_0594, ASA_0579, Tola_0095)
- argF (Ornithine carbamoyltransferase (EC 2.1.3.3)): 5 of 6 genomes (PE36_14811, Ping_0230, AHA_0595, ASA_0580, Tola_0096)
- carA (Carbamoyl-phosphate synthase small chain (EC 6.3.5.5)): 4 of 6 genomes (Ping_0896, AHA_2724, ASA_1648, Tola_1026)
- carB (Carbamoyl-phosphate synthase large chain (EC 6.3.5.5)): 4 of 6 genomes (Ping_0897, AHA_2723, ASA_1649, Tola_1027)
- artP (Arginine ABC transporter, ATP-binding protein): 3 of 6 genomes (PE36_07652, AHA_0655, ASA_0655)
- artQ (Arginine ABC transporter, permease protein 1): 3 of 6 genomes (PE36_07642, AHA_0657, ASA_0657)
- artM (Arginine ABC transporter, permease protein 2): 3 of 6 genomes (PE36_07637, AHA_0658, ASA_0658)
- proV (Glycine betaine/L-proline ABC transporter, ATP-binding protein): 3 of 6 genomes (Ping_0616, AHA_3376, ASA_0933)
- proW (Glycine betaine/L-proline ABC transporter, permease protein): 3 of 6 genomes (Ping_0615, AHA_3375, ASA_0934)
- proX (Glycine betaine/L-proline ABC transporter, substrate-binding protein): 3 of 6 genomes (Ping_0614, AHA_3374, ASA_0935)
- argW (Predicted arginine uptake transporter, COG3314 family): 1 of 6 genomes (PCNPT3_05594)
- marC (Membrane protein, MarC family): 1 of 6 genomes (PCNPT3_05589)
